Ankrah2021 - Genome scale metabolic model of Drosophila gut microbe Acetobacter pomorum (BioModels MODEL2002040003): Chorismate biosynthesis
Organism: Acetobacter pomorum
7 reactions and 6 genes.

1. 3-deoxy-D-arabino-heptulosonate 7-phosphate synthetase (DDPA), EC 2.5.1.54
   D-Erythrose 4-phosphate + H2O + Phosphoenolpyruvate => 2-Dehydro-3-deoxy-D-arabino-heptonate 7-phosphate + Phosphate  (cytoplasm)
   Genes: ApDm4_1100

2. 3-dehydroquinate synthase (DHQS), EC 4.2.3.4
   2-Dehydro-3-deoxy-D-arabino-heptonate 7-phosphate => 3-Dehydroquinate + Phosphate  (cytoplasm)
   Genes: ApDm4_2527

3. 3-dehydroquinate dehydratase, irreversible (DHQTi), EC 4.2.1.10
   3-Dehydroquinate => 3-Dehydroshikimate + H2O  (cytoplasm)
   Genes: ApDm4_1393

4. Shikimate dehydrogenase (SHK3Dr), EC 1.1.1.25
   3-Dehydroshikimate + H+ + NADPH <=> NADP+ + Shikimate  (cytoplasm)
   Genes: ApDm4_0973

5. Shikimate kinase (SHKK), EC 2.7.1.71
   ATP + Shikimate => ADP + H+ + Shikimate 5-phosphate  (cytoplasm)
   Genes: ApDm4_2527

6. 3-phosphoshikimate 1-carboxyvinyltransferase (PSCVT), EC 2.5.1.19
   Phosphoenolpyruvate + Shikimate 5-phosphate <=> 5-O-(1-Carboxyvinyl)-3-phosphoshikimate + Phosphate  (cytoplasm)
   Genes: ApDm4_0102

7. Chorismate synthase (CHORS), EC 4.2.3.5
   5-O-(1-Carboxyvinyl)-3-phosphoshikimate => chorismate + Phosphate  (cytoplasm)
   Genes: ApDm4_0667

Genes: ApDm4_1100, ApDm4_2527, ApDm4_1393, ApDm4_0973, ApDm4_0102, ApDm4_0667